EGFR (epidermal growth factor receptor) (part 1 of 3)
Homo sapiens, CollecTRI2

Regulator class: candidate transcription cofactor
Content: signed links from curated resources and from text mining of abstracts (ExTRI2); counts in brackets are statements of an increase or a decrease

Activated targets (753):
- ATF1: ExTRI2 (2 up, 0 down); PMID 16671086
- FOSB: ExTRI2 (2 up, 0 down); PMID 18413814, 18311185
- LEP: ExTRI2; PMID 30400011
- CXCL8: ExTRI2 (114 up, 5 down); PMID 25303742, 15825081, 11435224, 27514412, 21932060, 24555532, 22402363, 27196940 and 85 more
- IL1A: ExTRI2 (10 up, 1 down); PMID 26808616, 25237386, 12654926, 17670913, 28302215, 37488086, 26919242, 23878744 and 3 more
- PLCL1: ExTRI2 (2 up, 0 down); PMID 15143162
- ADAM12: ExTRI2; PMID 21986939
- RSPO2: ExTRI2; PMID 37001327
- ITGA2: ExTRI2 (5 up, 2 down); PMID 32350443, 15304500, 17179151, 11684674, 16230389, 29221754
- KRT14: ExTRI2, SIGNOR (7 up, 0 down); PMID 11875647, 25051199, 15304097
- RUBCN: ExTRI2 (3 up, 0 down); PMID 33239448
- DEFB4A: ExTRI2 (4 up, 0 down); PMID 26843467, 20962853
- OTUD7B: ExTRI2; PMID 37596251
- IL13 (interleukin 13): ExTRI2 (4 up, 1 down); PMID 29045902, 21867383, 17717322, 27812543
- NRP2: ExTRI2 (2 up, 0 down); PMID 29229599
- FABP7: ExTRI2 (5 up, 0 down); PMID 12612091, 16623952
- MCOLN1: ExTRI2; PMID 37689240
- PREX1: ExTRI2; PMID 21172654
- CDK20: ExTRI2 (3 up, 0 down); PMID 9892211, 17276470, 10899852
- PIM1: ExTRI2 (2 up, 0 down); PMID 25155357, 19568408
- MUC2: ExTRI2 (6 up, 0 down); PMID 12077147, 20198339, 30317423, 24895124
- CLDN2: ExTRI2 (6 up, 1 down); PMID 21383692, 22546605, 29152115, 16688762
- GSN: ExTRI2 (3 up, 2 down); PMID 35804959, 11489821, 23791551, 16152586, 8707848
- ITK: ExTRI2; PMID 25512530
- EEF1A2: ExTRI2; PMID 11104760, 32881299
- TAGLN: ExTRI2; PMID 23928863
- PRLR: ExTRI2 (3 up, 0 down); PMID 27564112, 36187116
- POMC: ExTRI2 (12 up, 2 down); PMID 22105169, 28919782, 25675982, 28520590, 37925320, 26208471, 29264472, 29473952 and 2 more
- SLIT3: ExTRI2; PMID 36752296
- PXN: ExTRI2 (2 up, 0 down); PMID 21757638, 12548551
- B4GALNT2: ExTRI2; PMID 31036568
- CDKN2A: ExTRI2 (4 up, 3 down); PMID 32727536, 26686095, 20424117, 27702388, 28855649, 17575133, 9217972, 18549475
- MMP1: ExTRI2 (31 up, 2 down); PMID 12435727, 28101233, 11179516, 16049334, 28008134, 9014756, 22162832, 21440529 and 14 more
- TNFSF10: ExTRI2 (2 up, 1 down); PMID 32467173, 24566221, 25503978, 25520884
- HNRNPA1: ExTRI2; PMID 23633480
- GJA1 (gap junction protein alpha 1): ExTRI2 (4 up, 1 down); PMID 22611165, 24675463, 28203706, 29494500, 24012498, 21738714
- SLC9A1: ExTRI2 (7 up, 0 down); PMID 19341767, 31622577, 25748234, 22016493
- ATM: ExTRI2 (3 up, 2 down); PMID 21704408, 25601159, 35948530, 11466608
- LPL: ExTRI2; PMID 22238402
- TGIF1: ExTRI2 (2 up, 0 down); PMID 25791921, 25537191, 21649584, 18441095
- SMAD2: ExTRI2; PMID 33231090
- CXCR4 (C-X-C motif chemokine receptor 4): ExTRI2 (8 up, 1 down); PMID 15802268, 22294553, 26338423, 24906407, 19082482, 21454012, 22384257, 28356948 and 4 more
- FERMT2: ExTRI2; PMID 25790908
- TP63: ExTRI2 (3 up, 1 down); PMID 12782800, 37971211, 27980063, 25972840
- TNC: ExTRI2 (4 up, 0 down); PMID 31407063, 35411238, 7591291, 20723226, 36878305
- ABCC4: ExTRI2 (2 up, 0 down); PMID 28493713, 31624236
- SLC10A1: ExTRI2; PMID 34613794
- EMILIN1: ExTRI2; PMID 30354220
- KDR: ExTRI2 (5 up, 1 down); PMID 29291395, 33804477, 37605832, 30720056, 30008907, 26420897, 20647329, 26853422
- TFRC: ExTRI2 (4 up, 0 down); PMID 3498729, 24557623, 27523281, 8396132
- TNFSF12: ExTRI2; PMID 24037740
- HSF1 (heat shock transcription factor 1): ExTRI2; PMID 33422093, 34203709
- RABEP1 (rabaptin, RAB GTPase binding effector protein 1): ExTRI2 (2 up, 0 down); PMID 26680696
- COX4I1: ExTRI2; PMID 29207668
- SFTPA1: ExTRI2 (6 up, 0 down); PMID 10837364, 9060993
- STK26: ExTRI2; PMID 12810671
- PTPRE (protein tyrosine phosphatase receptor type E): ExTRI2; PMID 22117074
- PDIA6: ExTRI2; PMID 27540907
- DDX59: ExTRI2 (2 up, 0 down); PMID 29133145
- MUC5AC: ExTRI2 (122 up, 8 down); PMID 21308480, 21622856, 15531749, 21544845, 19855084, 28894207, 34736257, 23768102 and 76 more
- SLC27A3: ExTRI2; PMID 19920185, 24893952
- ABCG2: ExTRI2 (12 up, 4 down); PMID 21487020, 25479544, 25801120, 28790147, 25615818, 17938326, 28493713, 32087276 and 8 more
- IGF1: ExTRI2 (2 up, 1 down); PMID 22461702, 8424907, 37165726, 37214397, 27683110
- LGALS3: ExTRI2; PMID 27617577
- CD274: ExTRI2 (164 up, 52 down); PMID 27499357, 29954240, 33992711, 25658629, 34576006, 29396299, 30172884, 33294262 and 201 more
- HSPA5: ExTRI2; PMID 30032821, 30414263
- SLCO2A1: ExTRI2; PMID 31624236
- WNT3A: ExTRI2; PMID 35744950
- MAPK7: ExTRI2 (3 up, 0 down); PMID 21244855, 35748027, 12710530
- SGK1: ExTRI2 (5 up, 1 down); PMID 17382577, 16105029, 21155863
- ANTXR2: ExTRI2 (4 up, 0 down); PMID 32621605, 31665243
- HPSE: ExTRI2; PMID 22194600
- CACNA1H: ExTRI2; PMID 34168192
- AURKA: ExTRI2 (8 up, 0 down); PMID 18586824, 19799648, 26936397, 22729867, 26582583, 30478424, 35745617
- IL23A: ExTRI2; PMID 33153894
- DDX19A: ExTRI2; PMID 29133145
- PLCB1: ExTRI2; PMID 2153302, 8343130
- DNM1: ExTRI2; PMID 29668686
- PRKD1: ExTRI2; PMID 17956276
- MMP28: ExTRI2; PMID 23896774
- G6PD: ExTRI2 (3 up, 0 down); PMID 35597872
- PGR: ExTRI2 (2 up, 0 down); PMID 6200881, 21339261, 22505232, 35821038
- OGA: ExTRI2; PMID 21349584
- ADAM8: ExTRI2; PMID 36230833
- COL1A1: ExTRI2 (2 up, 0 down); PMID 27434301, 37961334, 34367983, 34168487
- XYLT2: ExTRI2; PMID 35430415, 7798267
- USP48: ExTRI2; PMID 34873478
- CHRM3: ExTRI2; PMID 36614038
- IGFBP3: ExTRI2 (6 up, 3 down); PMID 15520175, 29445126, 16210470, 23232108, 22389159, 7526702, 20840765, 24339922 and 2 more
- HOXA7: ExTRI2; PMID 11435435
- PRKDC: ExTRI2 (18 up, 2 down); PMID 34627777, 27187356, 16024112, 32369572, 34249431, 23116821, 22022560, 15273254 and 9 more
- NOS3: ExTRI2 (7 up, 0 down); PMID 34363795, 21844953, 21748771, 22227460, 18925469, 29207668, 37245426, 16126727
- CNP: ExTRI2; PMID 16319309
- IL25: ExTRI2; PMID 28224996
- GAB1: ExTRI2 (5 up, 0 down); PMID 19359598, 14668796, 25217982, 36578822, 16055672, 15026337, 27861634, 22865653
- CD44: ExTRI2 (13 up, 1 down); PMID 22110198, 25269647, 12439723, 37001327, 22384257, 32859636, 27959384, 12730955 and 6 more
- CYBB: ExTRI2 (4 up, 0 down); PMID 22966991, 30715251
- GRHL1: ExTRI2; PMID 33931584
- UGT1A1: ExTRI2; PMID 21997136
- MEF2D: ExTRI2; PMID 27499645
- FADS2: ExTRI2; PMID 24294133
- PLAU (plasminogen activator, urokinase): ExTRI2 (9 up, 1 down); PMID 20467333, 8482725, 15302576, 33886813, 25728938, 17875740, 16601275, 14704150 and 3 more
- STAR: ExTRI2 (10 up, 0 down); PMID 27113901, 36284301, 31233701, 31075703
- PIR: ExTRI2 (2 up, 0 down); PMID 29118270, 32679705
- S100A4: ExTRI2 (2 up, 0 down); PMID 37400459, 26411365
- PRKCG (protein kinase C gamma): ExTRI2; PMID 15048868
- MMP2: ExTRI2 (42 up, 7 down); PMID 26695142, 26304749, 27499272, 25099616, 30074136, 23306155, 16343467, 19820359 and 33 more
- BCL3: ExTRI2 (2 up, 0 down); PMID 35411943
- CD86: ExTRI2 (2 up, 0 down); PMID 32326519, 33610187
- TWIST2: ExTRI2; PMID 33139779
- IQGAP1: ExTRI2; PMID 35729832
- SMARCA4: ExTRI2 (2 up, 0 down); PMID 36815038, 25629630
- ZHX2: ExTRI2 (3 up, 0 down); PMID 25744307, 35633908, 23573523, 23731170
- SCN9A: ExTRI2; PMID 23986482
- CCL11: ExTRI2; PMID 34075657
- ARF6: ExTRI2 (6 up, 0 down); PMID 19642173, 21858086, 24407288, 21966491, 18084281
- ARHGEF2: ExTRI2 (2 up, 0 down); PMID 21212278, 18653540
- ANO1: ExTRI2 (3 up, 0 down); PMID 31042586, 25823819, 31182586
- IMP3: ExTRI2 (4 up, 0 down); PMID 22266872, 22052854
- HNRNPK (heterogeneous nuclear ribonucleoprotein K): ExTRI2 (2 up, 0 down); PMID 11121407
- GLA: ExTRI2; PMID 37689240
- ARID3B: ExTRI2; PMID 22860069
- FOXC1 (forkhead box C1): ExTRI2 (2 up, 0 down); PMID 25124473, 28629477
- ANXA1: ExTRI2; PMID 2457028, 2136806, 2526074, 2137810, 11715521, 19143625
- TBP: ExTRI2 (2 up, 0 down); PMID 15169879
- KRAS: ExTRI2 (15 up, 2 down); PMID 25992771, 19632927, 18619559, 20100961, 23548132, 24558511, 19368524, 22386733 and 47 more
- NODAL: ExTRI2; PMID 28978083
- RAD51: ExTRI2 (4 up, 0 down); PMID 34627777, 23548265, 26396917, 33239915
- P2RX7 (purinergic receptor P2X 7): ExTRI2; PMID 26687764
- GADD45A: ExTRI2 (4 up, 0 down); PMID 11078829, 24210808
- PRRT2: ExTRI2; PMID 7525598
- CLDN4: ExTRI2; PMID 22147731
- CEBPD: ExTRI2 (2 up, 0 down); PMID 27435393
- PRKCA: ExTRI2 (2 up, 1 down); PMID 31420605, 19133285, 31806641
- TRPC1: ExTRI2 (3 up, 0 down); PMID 19332022
- TGFB1: ExTRI2 (23 up, 6 down); PMID 19211711, 10325245, 11108151, 22095949, 21243368, 19959711, 21289053, 36217893 and 14 more
- CCN2: ExTRI2 (19 up, 1 down); PMID 36578010, 29902535, 36288122, 19249354, 21800344, 21098624, 24619958, 26453611 and 10 more
- FUBP1: ExTRI2; PMID 29150923
- MEGF9: ExTRI2; PMID 34629037
- CTNNB1 (catenin beta 1): ExTRI2 (26 up, 9 down); PMID 20302655, 33231090, 35972910, 28953868, 35744950, 22056988, 26058972, 24047892 and 32 more
- FYN: ExTRI2 (3 up, 0 down); PMID 28693199, 19690143, 31189776
- LILRB2: ExTRI2 (2 up, 0 down); PMID 33537094
- HOXB9: ExTRI2; PMID 29199273
- CDKN2D: ExTRI2; PMID 16152586
- MTOR: ExTRI2 (15 up, 1 down); PMID 24065188, 19090006, 33209893, 23362871, 23690929, 19244201, 24931608, 34054543 and 27 more
- EPHB1: ExTRI2 (26 up, 2 down); PMID 12874275, 16973240, 9710602, 12624003, 10801894, 14600156, 14645669, 19015044 and 14 more
- CD83: ExTRI2; PMID 29286121
- EYA2: ExTRI2 (2 up, 0 down); PMID 28703807
- SMAD7 (SMAD family member 7): ExTRI2 (2 up, 0 down); PMID 22751114
- SIRT1: ExTRI2; PMID 30921566, 24088390, 26225773
- KRT72: ExTRI2; PMID 28501331
- SLC10A2: ExTRI2; PMID 17964214
- MST1R: ExTRI2 (3 up, 0 down); PMID 27790245, 34821550, 25512530
- USP1: ExTRI2; PMID 36261513
- RPS6KB1: ExTRI2 (6 up, 3 down); PMID 11782378, 11879570, 32446710, 32273810, 12037685, 24280132, 21653688, 26977878 and 2 more
- HIF1A: ExTRI2 (48 up, 10 down); PMID 16964427, 16512978, 24557623, 25510323, 27226640, 23142284, 20622897, 24894716 and 38 more
- ANGPT2: ExTRI2 (3 up, 0 down); PMID 11139469, 16373414
- KDM6A: ExTRI2 (3 up, 0 down); PMID 34661759
- ERCC1: ExTRI2 (13 up, 5 down); PMID 15355899, 31875360, 12643788, 18497992, 24994038, 20975603, 30416678, 25667646 and 4 more
- KLF2: ExTRI2; PMID 34363795
- PRKG1: ExTRI2; PMID 27381222
- LPCAT2: ExTRI2; PMID 33392068
- ERN1: ExTRI2 (4 up, 0 down); PMID 32489465, 30414263
- NFKBIZ: ExTRI2 (2 up, 0 down); PMID 35411943
- MGAT1: ExTRI2; PMID 31494931
- TGFA: ExTRI2 (29 up, 4 down); PMID 21540303, 9525476, 1419897, 2294006, 18216322, 10548517, 19903783, 24916700 and 29 more
- MMP10: ExTRI2 (6 up, 1 down); PMID 29535049, 26802142, 19221016, 32569674, 37441125
- CNOT3 (CCR4-NOT transcription complex subunit 3): ExTRI2; PMID 37919290
- EI24 (EI24 autophagy associated transmembrane protein): ExTRI2; PMID 26342551
- DPAGT1: ExTRI2 (2 up, 0 down); PMID 32901097, 36775462
- GRP: ExTRI2; PMID 31016132
- PAK1: ExTRI2 (4 up, 0 down); PMID 23280128, 19448398, 14575865, 30076705, 19359598
- SGCG: ExTRI2; PMID 24073690
- CXCL5: ExTRI2 (2 up, 0 down); PMID 30197274, 20471049
- AQP8: ExTRI2 (3 up, 0 down); PMID 25550802, 25124631
- TGFBR2: ExTRI2 (3 up, 0 down); PMID 35008801, 31147562
- TFE3: ExTRI2; PMID 26872381
- TIMP1: ExTRI2 (3 up, 1 down); PMID 24792576, 37961334, 27509063, 10760816
- SPHK1: ExTRI2 (5 up, 0 down); PMID 20938717, 18701480, 34201962, 29427528, 23624915
- EGR3: ExTRI2 (2 up, 0 down); PMID 20213761, 23318675
- PDX1: ExTRI2; PMID 15887112, 21509441
- RABGEF1: ExTRI2; PMID 21963850
- AHSA1: ExTRI2; PMID 33444501
- HDC: ExTRI2 (2 up, 0 down); PMID 9722530
- EGFL7: ExTRI2; PMID 36309484, 32888253
- AKR1C2: ExTRI2; PMID 31665243
- TPST1: ExTRI2 (2 up, 0 down); PMID 23472069
- FOS: ExTRI2 (41 up, 2 down); PMID 10440105, 9648731, 11875501, 7935468, 15122339, 8596637, 28544624, 17637750 and 37 more
- JAK2: ExTRI2 (3 up, 0 down); PMID 16230373, 11731619, 21536676
- SNAI1: ExTRI2 (23 up, 6 down); PMID 23994020, 27959384, 23142284, 25278223, 19860811, 37844343, 20957493, 24626807 and 21 more
- BAK1: ExTRI2; PMID 17487368
- XRCC1: ExTRI2 (2 up, 1 down); PMID 15355899, 12643788, 30416678
- PDK1: ExTRI2 (4 up, 0 down); PMID 14657666, 30213498, 19081473, 24148623
- NRP1: ExTRI2 (6 up, 0 down); PMID 12910515, 12618892, 15161648, 30811684, 30378132
- EPHB2: ExTRI2 (14 up, 1 down); PMID 17250808, 18448311, 17106250, 27678331, 33019652, 21212278, 21939503, 14593113 and 12 more
- EPAS1: ExTRI2 (4 up, 0 down); PMID 26849233, 32335942, 24376819
- FZD5: ExTRI2; PMID 34564708
- ACTA1: ExTRI2; PMID 27434301
- GNAS: ExTRI2; PMID 8636123
- GRK2: ExTRI2; PMID 18463167
- LGR5: ExTRI2 (2 up, 0 down); PMID 32538139
- SCAP (SREBF chaperone): ExTRI2; PMID 27477273
- CACNA1S: ExTRI2; PMID 30026329
- MMP13: ExTRI2 (12 up, 1 down); PMID 23349978, 25085584, 24385683, 31139331, 25147440, 26120493, 24047892, 35858442 and 1 more
- IFI27: ExTRI2; PMID 25503978
- YBX1: ExTRI2 (3 up, 0 down); PMID 24378923, 37634766, 21392397
- PDPN (podoplanin): ExTRI2 (5 up, 0 down); PMID 23266472, 8255448, 33720339, 18627789
- MYBL2: ExTRI2 (2 up, 0 down); PMID 22430206, 16299810, 20406885, 32316635
- SPOCD1: ExTRI2; PMID 33443570
- CCND1: ExTRI2 (100 up, 15 down); PMID 25738771, 27443256, 18413814, 16487928, 27499272, 19935697, 24499623, 20406885 and 115 more
- PLA2G1B: ExTRI2 (2 up, 0 down); PMID 10092112, 1826422, 19127349, 2159283
- SRSF1 (serine and arginine rich splicing factor 1): ExTRI2; PMID 23633480
- PTPN11: ExTRI2 (5 up, 2 down); PMID 17097051, 17395158, 19359598, 29483824, 34589963, 25972070, 16055672, 17975113
- TRPV3: ExTRI2 (4 up, 0 down); PMID 29084846, 20403327
- SQSTM1: ExTRI2; PMID 34830108, 17466351
- HGF: ExTRI2 (10 up, 0 down); PMID 23359207, 28393839, 19692652, 22052230, 21128242, 34853888, 25522765, 26038598 and 1 more
- PROM1: ExTRI2 (6 up, 1 down); PMID 22120695, 24348834, 37001327, 22553175, 26646272
- POSTN: ExTRI2 (2 up, 0 down); PMID 26187852, 20516120
- NOS1: ExTRI2 (3 up, 0 down); PMID 15191553
- ADIPOQ: ExTRI2 (2 up, 0 down); PMID 23909081, 22238402, 23149075
- EGF: ExTRI2 (11 up, 3 down); PMID 25738771, 24588338, 3261831, 36092955, 17950068, 30290164, 22684500, 32193292 and 12 more
- ASNS (asparagine synthetase (glutamine-hydrolyzing)): ExTRI2 (2 up, 0 down); PMID 37869260
- CYP1A1: ExTRI2 (2 up, 2 down); PMID 26953171, 19255421, 19138943
- CGB5: ExTRI2 (2 up, 0 down); PMID 34329970, 9778120
- CCNL2: ExTRI2; PMID 17456787
- CCL2: ExTRI2 (13 up, 4 down); PMID 30401716, 36854521, 12819035, 23324306, 31182136, 22674286, 21536676, 36230833 and 9 more
- SLC9A3: ExTRI2 (6 up, 1 down); PMID 30483239, 25855080, 38029193, 21832242, 23370527, 16105029, 16543718, 21155863
- IRS1: ExTRI2; PMID 16707456
- ABL1: ExTRI2; PMID 33093643, 23922113, 23146907
- CUL7: ExTRI2; PMID 14729068
- MMP3: ExTRI2 (6 up, 2 down); PMID 29535049, 23022473, 31139331, 17348021, 16778083, 12612292, 32323422
- SLC6A4: ExTRI2 (5 up, 0 down); PMID 35065201, 21273531, 25309082, 35690329
- ELK1: ExTRI2 (4 up, 0 down); PMID 17881733, 25479591, 22085529, 25482449, 22969147, 10085134, 21678415
- IL10: ExTRI2 (2 up, 0 down); PMID 28263971, 30784054, 36543373, 23566546
- RELA: ExTRI2; PMID 29038521, 29438224, 34532135
- NFATC1: ExTRI2 (3 up, 0 down); PMID 25623042, 32199613
- RB1: ExTRI2; PMID 30268447, 31959334
- FOLH1: ExTRI2 (2 up, 1 down); PMID 19937163, 21282736, 27713116
- ABCB1: ExTRI2 (16 up, 3 down); PMID 19539778, 25801120, 24888374, 28796259, 27220321, 22593442, 26054673, 28493713 and 8 more
- DCBLD2: ExTRI2 (2 up, 0 down); PMID 29025973, 25061874
- GPLD1 (glycosylphosphatidylinositol specific phospholipase D1): ExTRI2 (5 up, 0 down); PMID 10523655, 27256981, 30877512, 23912460, 8268243
- EPB42: ExTRI2; PMID 26747779
- JUN (Jun proto-oncogene, AP-1 transcription factor subunit): ExTRI2 (16 up, 0 down); PMID 17637750, 21566664, 17536271, 22147731, 9173868, 31452820, 19787273, 9600350 and 7 more
- NR4A2: ExTRI2; PMID 21570764
- ABCC1: ExTRI2; PMID 26063481
- STAT3: ExTRI2 (73 up, 4 down); PMID 11713584, 30887411, 26789017, 34806405, 11706397, 15736426, 15059889, 31934024 and 79 more
- PTK2B: ExTRI2 (19 up, 0 down); PMID 29920512, 26084289, 21343351, 25855080, 30889481, 30610007, 15545271, 27895663 and 16 more
- MTA1: ExTRI2; PMID 11948399
- HMOX1: ExTRI2 (15 up, 0 down); PMID 24853984, 25921464, 35281466, 33917440, 30934992, 31559456, 25122478, 34087353 and 2 more
- ALDH1A3: ExTRI2 (4 up, 0 down); PMID 35598658, 37947601
- TNFRSF10B: ExTRI2 (3 up, 0 down); PMID 31839995, 35550831, 28043144
- PKM: ExTRI2 (7 up, 1 down); PMID 29351852, 23123196, 23840737, 35000669, 32439420, 26216352
- CDH5: ExTRI2 (3 up, 3 down); PMID 27362942, 29310118, 36092732
- IFNA1: ExTRI2; PMID 37658794
- PPARG: ExTRI2 (4 up, 1 down); PMID 3650997, 23409107, 31075703, 34619551, 22350699, 31063640
- GPR179: ExTRI2; PMID 34873478
- BCL2L1: ExTRI2 (27 up, 5 down); PMID 11098053, 11407972, 22729867, 28938696, 10201527, 9144191, 9580112, 21115909 and 16 more
- FOXM1: ExTRI2 (5 up, 2 down); PMID 30980364, 33513399, 32126739, 26234682, 24194502, 32878980
- ERBB2: ExTRI2 (30 up, 19 down); PMID 19208749, 2901952, 17521961, 17059835, 32535106, 10085130, 30025876, 26030179 and 69 more
- PLD1 (phospholipase D1): ExTRI2; PMID 23912460
- HNRNPA2B1: ExTRI2; PMID 23633480
- CXCL1: ExTRI2 (2 up, 0 down); PMID 32658599, 19549892
- SOCS3: ExTRI2 (2 up, 1 down); PMID 23090954, 16000307, 24280348
- EPB41 (erythrocyte membrane protein band 4.1): ExTRI2; PMID 1647028
- KCNQ1: ExTRI2; PMID 18757521
- CASP1: ExTRI2; PMID 33472170
- HOTAIR: ExTRI2 (3 up, 2 down); PMID 36471329, 33791165, 25883211, 32683208
- KDM1A: ExTRI2; PMID 26489763
- NCF2: ExTRI2; PMID 18577517
- CYP2B7P: ExTRI2; PMID 23652202
- TNFRSF12A: ExTRI2 (3 up, 3 down); PMID 27350337, 22634180, 29724813, 25392346
- MSI2 (musashi RNA binding protein 2): ExTRI2; PMID 34145929
- GPD1: ExTRI2; PMID 22238402
- PPP3CA: ExTRI2 (4 up, 1 down); PMID 35895037, 22401280, 29449645, 11356703
- NF1: ExTRI2 (4 up, 2 down); PMID 32727536, 18927496, 29493886, 32098826, 34779495, 35702826, 24535670
- SCGB1A1: ExTRI2 (3 up, 0 down); PMID 12060562
- GNAI1: ExTRI2; PMID 33073183
- TFPI2 (tissue factor pathway inhibitor 2): ExTRI2 (2 up, 0 down); PMID 14623891
- STAT1: ExTRI2 (9 up, 3 down); PMID 22693070, 33093643, 37869260, 24665737, 26064952, 25972070, 17362940, 24501692 and 1 more
- TH: ExTRI2 (2 up, 0 down); PMID 21517852
- DUSP1: ExTRI2 (2 up, 1 down); PMID 37776398, 20671228, 17585012
- TFAP2A: ExTRI2 (3 up, 0 down); PMID 18579641, 22552774, 23956138
- AR: ExTRI2 (4 up, 2 down); PMID 19491261, 12165860, 19706771, 24942390, 19318561, 21396844
- KRT8: ExTRI2; PMID 7684248, 20049563, 11795938
- OPRK1: ExTRI2; PMID 20133770
- KCNJ2: ExTRI2; PMID 38003472
- ALCAM: ExTRI2 (2 up, 0 down); PMID 22281474, 21364949
- FABP5: ExTRI2 (2 up, 0 down); PMID 20424164
- BRCA2: ExTRI2; PMID 33976553
- LCN2: ExTRI2 (5 up, 0 down); PMID 22362908, 20921623, 29720727, 36899380, 16778986, 23977408
- EGR2: ExTRI2 (4 up, 0 down); PMID 23720781, 32337334, 35464471
- NAV3: ExTRI2; PMID 32727536
- EPCAM: ExTRI2 (2 up, 0 down); PMID 34209658, 28330930, 28330931, 36148647, 29981429
- CARD10: ExTRI2; PMID 22615840
- TRIB2: ExTRI2; PMID 30254057
- CSK: ExTRI2; PMID 7523188
- UBL3 (ubiquitin like 3): ExTRI2; PMID 37371780
- POMGNT1: ExTRI2; PMID 25085363
- RAC1 (Rac family small GTPase 1): ExTRI2 (23 up, 1 down); PMID 33093643, 22966991, 25957131, 16585176, 25746002, 17339338, 21349584, 33633298 and 11 more
- TUBB3: ExTRI2; PMID 24113009, 24994038
- YY1: ExTRI2; PMID 26198631, 22162832
- APOBEC3B: ExTRI2; PMID 38049664, 24748981
- RAF1: ExTRI2 (9 up, 0 down); PMID 14657666, 22448344, 27196768, 17251686, 9611096, 24603851, 36578822, 25512530 and 7 more
- RASA1: ExTRI2; PMID 1501243, 8049158, 7503985
- DGAT1: ExTRI2; PMID 22238402
- IRF3: ExTRI2; PMID 28791644
- PTAFR: ExTRI2 (5 up, 0 down); PMID 33392068, 24721622, 24886678, 19234179
- NANOG: ExTRI2 (4 up, 1 down); PMID 22213560, 37001327, 22384257, 22935817, 31894290, 23648139, 28787001
- PRDX6: ExTRI2; PMID 29689709, 26285655
- PIK3CD: ExTRI2; PMID 25366420, 23688012
- MAPK1: ExTRI2 (169 up, 20 down); PMID 26695142, 28820056, 20116128, 36578822, 9892211, 18829558, 23752269, 20563247 and 204 more
- TLR3: ExTRI2; PMID 27075970
- STAT5B: ExTRI2 (4 up, 0 down); PMID 22729867, 24665737, 12429742, 37577496
- IGF2: ExTRI2 (2 up, 0 down); PMID 15790460, 21479670
- ESRRA: ExTRI2 (4 up, 0 down); PMID 35303882, 32572171, 21190936
- SUCLG2: ExTRI2 (2 up, 0 down); PMID 32963351
- MAPK14: ExTRI2 (11 up, 1 down); PMID 27806094, 36975047, 30513793, 34564708, 24387643, 36219746, 23878744, 19024103 and 4 more
- FOSL1: ExTRI2 (11 up, 1 down); PMID 15528491, 32621605, 31665243, 23324306, 16490785, 32726596, 32450493, 16148030 and 1 more
- TBX19: ExTRI2 (3 up, 0 down); PMID 35217793, 10554288
- CDC25C: ExTRI2; PMID 25051199
- GLUD1 (glutamate dehydrogenase 1): ExTRI2 (3 up, 0 down); PMID 32034306, 35831581
- BGLAP: ExTRI2; PMID 22056328
- RPS6KA2: ExTRI2 (5 up, 1 down); PMID 24403857, 23142770, 11879570, 25479591
- PFKFB3: ExTRI2 (3 up, 0 down); PMID 32775001, 31126985
- TSLP: ExTRI2 (8 up, 0 down); PMID 29279286, 31425777, 31970850, 28224996, 17548604, 17977827
- GPER1: ExTRI2 (8 up, 0 down); PMID 19749156, 18467441, 23274518, 27959426, 26415222, 21266576
- PARP1: ExTRI2 (5 up, 0 down); PMID 17295209, 30573522, 25550557, 19003995
- MUC4: ExTRI2 (2 up, 0 down); PMID 25686822, 24073690, 30404194
- SLC6A3: ExTRI2; PMID 21517852
- NTRK2: ExTRI2 (6 up, 0 down); PMID 33051833, 22842573, 16964397, 25512530, 24959744, 23416450
- CNTN2: ExTRI2; PMID 20133770
- LINC00973: ExTRI2; PMID 36271172
- MMP9: ExTRI2 (127 up, 7 down); PMID 25099616, 24246676, 23764753, 27087131, 27196940, 30074136, 20020446, 21821699 and 95 more
- SDC4: ExTRI2 (2 up, 0 down); PMID 24792576, 23374155
- SLC12A3: ExTRI2; PMID 31253651
- FGF19: ExTRI2; PMID 22294553
- KLB: ExTRI2; PMID 34164204
- TRPM6: ExTRI2 (3 up, 1 down); PMID 30241394, 19073827, 22113391, 17671655
- KLF4: ExTRI2 (2 up, 1 down); PMID 31805013, 29894205, 31465134
- THBD: ExTRI2; PMID 33886813
- BIRC2: ExTRI2; PMID 17487368, 25004126
- TFF3: ExTRI2 (2 up, 0 down); PMID 36002083
- MAPK3: ExTRI2 (6 up, 0 down); PMID 19491201, 16373704, 21343351, 9843701, 9822606, 16230373, 17334377, 27281782 and 2 more
- ALOX5: ExTRI2 (2 up, 0 down); PMID 20153347, 14569062, 20554538
- PTEN: ExTRI2 (7 up, 6 down); PMID 18316341, 20154081, 21920801, 19398573, 20100961, 26323931, 21952748, 19723324 and 15 more
- MIR222: ExTRI2; PMID 32006662, 24286402
- IGFBP4: ExTRI2; PMID 7526702
- PRL: ExTRI2 (6 up, 2 down); PMID 31251840, 19470835, 10810308, 6195656, 24287797, 8078931, 18832099, 25375038 and 2 more
- PPP1R12A: ExTRI2 (3 up, 0 down); PMID 26342549, 31155587, 26004531
- RHBDD1: ExTRI2; PMID 31693935
- ILF3 (interleukin enhancer binding factor 3): ExTRI2 (2 up, 0 down); PMID 29413056, 31772275
- CTSS: ExTRI2; PMID 37183661
- CHKA: ExTRI2 (2 up, 0 down); PMID 21822308
- SLC1A3: ExTRI2; PMID 30028091
- PTTG1: ExTRI2 (6 up, 0 down); PMID 16959877, 15178645, 18676863
- MELTF: ExTRI2; PMID 1347529, 30619121
- NT5E: ExTRI2 (12 up, 4 down); PMID 33788714, 37272688, 37620936, 35598361, 33388477, 35132961, 35729230, 31937613 and 7 more
- CAMK4: ExTRI2; PMID 33294779
- IL33: ExTRI2 (11 up, 0 down); PMID 23764374, 31810599, 27348082, 32044300, 30120934, 22673732, 28224996, 27300306 and 2 more
- ITGB4: ExTRI2 (4 up, 0 down); PMID 12715147, 36076232
- PRDX4: ExTRI2 (2 up, 0 down); PMID 35804959, 31588184
- CXCR2: ExTRI2; PMID 19118017
- AGO2 (argonaute RISC catalytic component 2): ExTRI2; PMID 18787018
- SHC1: ExTRI2 (6 up, 0 down); PMID 21920801, 18391978, 7642641, 12849999, 18448311, 8700557, 9714065, 27463710 and 8 more
- CCL22: ExTRI2 (3 up, 0 down); PMID 25834353, 32005679
- CDC42: ExTRI2 (6 up, 0 down); PMID 28571533, 16585176, 23426968, 34853057, 20940296
- FGFR4: ExTRI2 (3 up, 1 down); PMID 15200122, 31027687, 3015611, 2997217
- RPS6KA5: ExTRI2; PMID 30679314
- MIR206: ExTRI2; PMID 19423651
- PTK6: ExTRI2 (2 up, 0 down); PMID 20687930, 36228719, 19439179, 17483331
- ERBB3: ExTRI2 (29 up, 14 down); PMID 26538233, 17101554, 21951604, 31619200, 34921025, 11058872, 16928826, 21844010 and 36 more
- GATA2 (GATA binding protein 2): ExTRI2; PMID 25707769
- PDCD1LG2: ExTRI2 (3 up, 1 down); PMID 29596910, 37828429
- FABP4: ExTRI2; PMID 18579641
- IL6ST: ExTRI2; PMID 12646637
- PEAK1: ExTRI2 (2 up, 0 down); PMID 29449544, 20534451
- MIR27A (microRNA 27a): ExTRI2; PMID 23559009
- GNRH1: ExTRI2 (6 up, 0 down); PMID 11956173, 10453054, 21896757, 8083760, 10559400, 14627647, 15591145, 8087423 and 1 more
- S100A2: ExTRI2 (5 up, 0 down); PMID 9856822, 10951287, 22033466, 9230222
- PRG4: ExTRI2 (3 up, 0 down); PMID 33712729, 27911782
- MATN2: ExTRI2; PMID 28416796
- SLC37A1 (solute carrier family 37 member 1): ExTRI2; PMID 19894109
- FGF2: ExTRI2 (6 up, 0 down); PMID 26183033, 16905765, 17894407, 23552882, 10999768, 16148030
- S100A10: ExTRI2 (2 up, 0 down); PMID 12163506, 11053223
- RIGI: ExTRI2 (3 up, 0 down); PMID 29348488
- MIR3196: ExTRI2; PMID 28607607
- BBC3 (BCL2 binding component 3): ExTRI2 (5 up, 0 down); PMID 29755130, 24210808, 19421143
- ICAM1: ExTRI2 (13 up, 1 down); PMID 18276593, 25734900, 19069650, 26891050, 26503469, 24685520, 26747779, 37245426 and 2 more
- CDH2: ExTRI2 (11 up, 2 down); PMID 35433830, 19088723, 24459579, 18270318, 35804959, 36420069, 37538799, 21557297 and 5 more
- ABI1: ExTRI2; PMID 16025998
- PRKCD: ExTRI2 (3 up, 2 down); PMID 16564022, 15878157, 21087080, 14747473, 8621384
- KAT5 (lysine acetyltransferase 5): ExTRI2; PMID 21704408
- CTHRC1: ExTRI2; PMID 35181621
- TSC1: ExTRI2; PMID 24593867
- S100A7: ExTRI2 (3 up, 0 down); PMID 20962853, 16880536
- LAT2: ExTRI2; PMID 21606113
- NR3C2: ExTRI2 (3 up, 0 down); PMID 29391190
- ATR: ExTRI2; PMID 30076705
- RPS6: ExTRI2 (3 up, 0 down); PMID 25955731, 20664065, 19176518
- TNF: ExTRI2 (18 up, 10 down); PMID 36269313, 32851734, 33570794, 29613856, 23324306, 26742624, 34853306, 17934341 and 17 more
- LYVE1: ExTRI2; PMID 18627789
